21 reactions in ModelSEED biochemistry, ordered through shared intermediates.

1. rxn00172 | Acetate:CoA ligase (ADP-forming) | ATP + CoA + Acetate <=> ADP + Phosphate + Acetyl-CoA | EC 6.2.1.13; dG'0 0.7 +/- 0.5 kcal/mol (openTECR)
2. rxn00178 | Acetyl-CoA:acetyl-CoA C-acetyltransferase | 2 Acetyl-CoA <=> CoA + Acetoacetyl-CoA | EC 2.3.1.9; dG'0 5.7 +/- 0.6 kcal/mol (openTECR)
3. rxn01451 | (S)-3-Hydroxybutanoyl-CoA:NAD+ oxidoreductase | NAD + (S)-3-Hydroxybutyryl-CoA <=> NADH + H+ + Acetoacetyl-CoA | EC 1.1.1.211, 1.1.1.35; dG'0 2.1 +/- 1.7 kcal/mol (openTECR)
4. rxn01035 | benzoate:CoA ligase (AMP-forming) | ATP + CoA + Benzoate <=> PPi + AMP + Benzoyl-CoA | EC 6.2.1.25; dG'0 -2.8 +/- 0.4 kcal/mol (eQuilibrator)
5. rxn02167 | (S)-3-Hydroxybutanoyl-CoA hydro-lyase | (S)-3-Hydroxybutyryl-CoA <=> H2O + Crotonyl-CoA | EC 4.2.1.-, 4.2.1.17, 4.2.1.55; dG'0 0.8 +/- 0.3 kcal/mol (openTECR)
6. rxn03872 | R05593 | H2O + 6-Oxo-2-hydroxycyclohexane-1-carboxyl-CoA <=> H+ + 3-Hydroxypimelyl-CoA | EC 3.1.2.-, 3.7.1.21
7. rxn03617 | 3-hydroxypimeloyl-CoA:NAD+ oxidoreductase | NAD + 3-Hydroxypimelyl-CoA <=> NADH + H+ + 3-Ketopimelyl-CoA | EC 1.1.1.259; dG'0 6.4 +/- 0.3 kcal/mol (eQuilibrator)
8. rxn03866 | R05586 | CoA + 3-Ketopimelyl-CoA <=> Acetyl-CoA + Glutaryl-CoA | EC 2.3.1.-; dG'0 -7.4 +/- 0.4 kcal/mol (eQuilibrator)
9. rxn19839 | glutaryl-CoA dehydrogenase | Glutaryl-CoA + ETF-Oxidized <=> Glutaconyl-1-CoA + ETF-Reduced | EC 1.3.8.-
10. rxn02169 | Glutaconyl-1-CoA carboxy-lyase | H+ + Glutaconyl-1-CoA => CO2 + Crotonyl-CoA | EC 4.1.1.70, 7.2.4.e
11. rxn20703 | R282-RXN.c | Cyclohexane-1-carboxyl-CoA + Acceptor <=> Cyclohex-1-ene-1-carboxyl-CoA + Donor-H2
12. rxn45524 | unnamed reaction | Cyclohex-1-ene-1-carboxyl-CoA + ETF-Oxidized <=> Cyclohexa-1,5-dienecarbonyl-CoA + ETF-Reduced | EC 1.3.8.10
13. rxn03876 | Cyclohexa-1,5-dienecarbonyl-CoA hydro-lyase | H2O + Cyclohexa-1,5-dienecarbonyl-CoA <=> 6-Hydroxycyclohex-1-enecarbonyl-CoA | EC 4.2.1.100; dG'0 -0.0 +/- 0.0 kcal/mol (openTECR)
14. rxn03863 | R05581 | NAD + 6-Hydroxycyclohex-1-enecarbonyl-CoA <=> NADH + H+ + 6-Ketoxycyclohex-1-ene-1-carboxyl-CoA | EC 1.1.1.-, 1.1.1.368; dG'0 4.6 +/- 0.7 kcal/mol (eQuilibrator)
15. rxn40437 | 6-oxocyclohex-1-ene-1-carbonyl-CoA hydro-lyase (2-hydroxy-6-oxocyclohexane-1-carbonyl-CoA-forming) | 6-Oxo-2-hydroxycyclohexane-1-carboxyl-CoA => H2O + 6-Ketoxycyclohex-1-ene-1-carboxyl-CoA | dG'0 -14.5 +/- 0.7 kcal/mol (eQuilibrator)
16. rxn40785 | unnamed reaction | H2O + Cyclohexane-1-carboxyl-CoA => CoA + H+ + Hexahydrobenzoic acid | dG'0 -7.0 +/- 0.4 kcal/mol (eQuilibrator)
17. rxn43338 | unnamed reaction | CoA => 2 Acetyl-CoA
18. rxn45019 | unnamed reaction | Cyclohexane-1-carboxyl-CoA + ETF-Oxidized <=> Cyclohex-1-ene-1-carboxyl-CoA + ETF-Reduced | EC 1.3.8.11
19. rxn17231 | benzoyl-CoA reductase | 2 ADP + 2 Phosphate + Cyclohexa-1,5-dienecarbonyl-CoA + Oxidized-ferredoxins <=> 2 H2O + 2 ATP + Benzoyl-CoA + Reduced-ferredoxins | EC 1.3.7.8
20. rxn20701 | R265-RXN.c | Cyclohexa-1,5-dienecarbonyl-CoA + Donor-H2 <=> Cyclohex-1-ene-1-carboxyl-CoA + Acceptor
21. rxn43023 | unnamed reaction | 2 ADP + 2 Phosphate + Cyclohexa-1,5-dienecarbonyl-CoA + 2 Oxidized-ferredoxins <=> 2 H2O + 2 ATP + Benzoyl-CoA + 2 Reduced-ferredoxins | EC 1.3.7.8

These steps belong to the MetaCyc pathway benzoate fermentation (to acetate and cyclohexane carboxylate).
Classes: ; Generation of Precursor Metabolite and Energy
Contains: acetate and ATP formation from acetyl-CoA II; benzoate degradation II (aerobic and anaerobic); benzoyl-CoA degradation II (anaerobic); glutaryl-CoA degradation